Regulated entity: MON1-CCZ1B guanyl-nucleotide exchange factor complex, MON1A variant
Type: complex
Organism: Homo sapiens
Identifier: SIGNOR-C635
Members: MON1A, RMC1, CCZ1B

Curated causal relations that act on it:
- CCZ1B (Vacuolar fusion protein CCZ1 homolog B) is a component of MON1-CCZ1B guanyl-nucleotide exchange factor complex, MON1A variant (complex).
  Evidence (PMID 33144569): We conclude that mammalian Mon1, Ccz1 and C18orf8 form a stable trimeric complex, the MCC complex, of which C18orf8 is a core component. The Mon1-Ccz1-C18orf8 complex is responsible for mammalian Rab7 activation. The trimeric Mon1-Ccz1-C18orf8 (MCC) complex therefore acts as an activating GEF for mammalian Rab7 and its role in late endosomal trafficking and LDL-cholesterol uptake can be specifically by-passed by a constitutively active Rab7 (Q67L) or by Rab7GAP depletion.
- MON1A (Vacuolar fusion protein MON1 homolog A) is a component of MON1-CCZ1B guanyl-nucleotide exchange factor complex, MON1A variant (complex).
  Evidence (PMID 33144569): We conclude that mammalian Mon1, Ccz1 and C18orf8 form a stable trimeric complex, the MCC complex, of which C18orf8 is a core component. The Mon1-Ccz1-C18orf8 complex is responsible for mammalian Rab7 activation. The trimeric Mon1-Ccz1-C18orf8 (MCC) complex therefore acts as an activating GEF for mammalian Rab7 and its role in late endosomal trafficking and LDL-cholesterol uptake can be specifically by-passed by a constitutively active Rab7 (Q67L) or by Rab7GAP depletion.
- RMC1 (Regulator of MON1-CCZ1 complex) is a component of MON1-CCZ1B guanyl-nucleotide exchange factor complex, MON1A variant (complex).
  Evidence (PMID 33144569): We conclude that mammalian Mon1, Ccz1 and C18orf8 form a stable trimeric complex, the MCC complex, of which C18orf8 is a core component. The Mon1-Ccz1-C18orf8 complex is responsible for mammalian Rab7 activation. The trimeric Mon1-Ccz1-C18orf8 (MCC) complex therefore acts as an activating GEF for mammalian Rab7 and its role in late endosomal trafficking and LDL-cholesterol uptake can be specifically by-passed by a constitutively active Rab7 (Q67L) or by Rab7GAP depletion.